MTOR signaling pathway in cardiac aging
The mTOR signaling pathway in cardiac aging. Dao-Fu Dai, et al. J Cardiovasc Aging. ;3(3):24. PMC10237620, F1

mTORC1 and mTORC2 signaling in the regulation of protein synthesis, lipid and glucose metabolism, mitochondrial function, autophagy, and cytoskeleton organization.

Automatic matches of the figure's words to Homo sapiens gene names (unchecked): TSC1, TSC2, MLST8, DEPTOR, MTOR, ATG13, ULK1, PINK1, SGK1, MST1, RHO
